Curated chemical-gene interactions, Comparative Toxicogenomics Database
Organism: Rattus norvegicus

Effects on cell and tissue processes:
- [bis(2-ethylhexyl) 2,3,4,5-tetrabromophthalate affects cellular metabolic process] which results in decreased abundance of the compound, in Serum (PMID 38969211)
- [Cisplatin affects fatty acid metabolic process] which results in decreased abundance of the compound, in Serum (PMID 39182635)

Compound: adipic acid (MeSH C029900)
